Reaction: arsenate [side 1] + H(+) [side 2] + ADP [side 2] + phosphate [side 2] = arsenate [side 2] + ATP [side 2] + H2O [side 2]
Mass and charge balanced. Transport between compartments.
Compounds:
- arsenate (MNXM1137656; chebi:48597), HAsO4, charge -2, SMILES [H]O[As](=O)([O-])[O-]
- H(+) (MNXM1; mnx:PROTON), H, charge 1, SMILES [H+]
- ADP (MNXM40333; chebi:456216), C10H12N5O10P2, charge -3, SMILES NC1=NC=NC2=C1N=CN2[C@@H]1O[C@H](COP(=O)([O-])OP(=O)([O-])[O-])[C@@H](O)[C@H]1O
- phosphate (MNXM9; chebi:43474), HO4P, charge -2, SMILES [H]OP(=O)([O-])[O-]
- ATP (MNXM3; chebi:30616), C10H12N5O13P3, charge -4, SMILES NC1=NC=NC2=C1N=CN2[C@@H]1O[C@H](COP(=O)([O-])OP(=O)([O-])OP(=O)([O-])[O-])[C@@H](O)[C@H]1O
- H2O (WATER; mnx:WATER), H2O, charge 0, SMILES [H]O[H]

The same reaction in each source database:
- ModelSEED: H2O [inside] + ATP [inside] + Arsenate [inside] = ADP [inside] + Phosphate [inside] + H+ [inside] + Arsenate [outside]

Names: TRANS-RXN-7.cp

Source identifiers: ModelSEED rxn29101
MetaNetX MNXR178652
